Events in order:
1. Molecular initiating event: Covalent Binding, Protein [molecular level]
2. Key event: Activation, Keratinocytes [cellular level]
3. Key event: Activation, Dendritic Cells [cellular level]
4. Key event: Activation/Proliferation, T-cells [organ level]
5. Adverse outcome: sensitisation, skin [organ level]

Causal links:
- Covalent Binding, Protein -> Activation, Keratinocytes (adjacent, evidence high)
- Covalent Binding, Protein -> Activation, Dendritic Cells (adjacent, evidence high)
- Activation, Keratinocytes -> Activation, Dendritic Cells (adjacent, evidence moderate)
- Activation, Dendritic Cells -> Activation/Proliferation, T-cells (adjacent, evidence high)
- Activation/Proliferation, T-cells -> sensitisation, skin (adjacent, evidence high)

Taxa (evidence): mouse (high), human (high)
Life stages: All life stages
Sex: Unspecific

Name: Covalent Protein binding leading to Skin Sensitisation
Adverse outcome pathway 40, AOP-Wiki. Short name: Skin Sensitisation AOP
OECD status: WPHA/WNT Endorsed

Abstract:
Skin sensitisation is a term used to denote the regulatory hazards known as human allergic contact dermatitis or rodent contact hypersensitivity, an important health endpoint taken into consideration in hazard and risk assessment of chemicals. Skin sensitisation is an immunological process that is described in two phases: the induction of sensitisation and the subsequent elicitation of the immune reaction. The first phase includes a sequential set of events which are described in this Adverse Outcome Pathway (AOP). The molecular initiating event (MIE) is covalent binding to skin proteins (specifically, to cysteine and/or lysine residues) which leads to keratinocytes' activation, a key event (KE) at cellular level. Another key event at cellular level is activation of dendritic cells, which is caused by hapten-protein complexes as well as by signalling from activated keratinocytes. Dendritic cells subsequently mature and migrate out of the epidermis to the local lymph node where they display major histocompatibility complex molecules, which include part of the hapten-protein complex to naive T-lymphocytes (T-cells). This induces differentiation and proliferation of allergen chemical-specific memory T-cells. This signifies the consecutive KE resulting in the acquisition of sensitisation, the adverse outcome on organ level. A sensitised subject has the capacity then to mount a more accelerated secondary response to the same chemical. Thus, if exposure occurs again, at the same or a different skin site, an aggressive immune response will be elicited resulting in allergic contact dermatitis.

Evidence for chemical initiation (Covalent Binding, Protein):
The in chemico, in vitro, and in vivo experimental evidence is logical and consistent with the mechanistic plausibility proposed by covalent reactions based on the protein binding theory ([1];[19];[20]). In selected cases, (e.g. 1-chloro-2,4-dinitrobenzene) where the same compound has been examined in a variety of assays (see Annex 1 of[21]), the coherence and consistency of the experimental data is excellent. Alternative mechanism that logically present themselves and the extent to which they may distract from the postulated AOP. It should be noted that alternative mechanisms of action, if supported, require a separate AOP. While covalent reactions with thiol groups and to lesser extent amino groups, are clearly supported by the proposed AOP, reactions targeting other nucleophiles may or may not be supported by the proposed AOP. Limited data on chemical reactivity shows that two competing reactions are possible, the faster reaction dominates. However, this has yet to be proven in vitro or in vivo.
Earlier work on the molecular basis of skin sensitisation was reviewed by Lepoittevin et al. (1998)[22], since then our knowledge of skin sensitisation has continued to expand. Recent reviews (see[3];[9];[20];[22];[23];[24];[25]) repeatedly stress the same key steps leading to sensitisation. These events include hapten formation (i.e., the ability of a chemical to react with skin proteins).
The binding behavior of diisocyanates in particular has been well studied. Wisnewski et al.29,30 demonstrate that hexamethylene diisocyanate (HDI) and 4,4’-diphenylmethane diisocyanate (MDI) react with glutathione (GSH) across an in vitro physiologically relevant vapor/liquid-phase barrier to form conjugates, which may ‘‘shuttle,’’ via a carbamoylating reaction, the chemical to bind with serum albumin. Diisocyanates (MDI) react with GSH across an in vitro physiologically relevant vapor/liquid-phase barrier to form conjugates, which may ‘‘shuttle,’’ via a carbamoylating reaction, the chemical to bind with serum albumin.
In contrast to skin sensitization where cysteine and lysine are both key nucleophiles, experimental work has suggested that some respiratory sensitizers appear to preferentially bind to lysine; (Hettick et al., 2012, Lalko et al., 2012, Holsapple et al., 2006, Hopkins et al., 2005) however, an in chemico analysis of a larger set of respiratory sensitizers indicates lack of a simple division between the reactivity preferences of the two types of sensitizers, showing that certain classes displayed a lysine preference, for example, anhydrides, whereas others, such as diisocyanates, do not. (Dik et al., 2016)
While respiratory sensitizers and skin sensitizers can both bind to cellular and serum proteins in separate cultures, a study comparing the binding profiles of both classes in co-culture systems found that skin sensitizers preferentially bind cellular proteins, while respiratory sensitizers preferentially bind serum proteins. (Hopkins et al., 2005)

Regulatory relevance (sensitisation, skin):
Skin sensitisation is an endpoint that needs to be assessed within:
- CLP Regulation (EC) No1272/2008 for "Classification, Labelling and Packaging of substances and Mixtures",
- REACH Regulation (EC) No1907/2006 concerning the Registration, Evaluation, Authorization and Restriction of Chemicals,
- PPP Regulation (EC) No1107/2009 concerning the placing of plant protection products on the market,
- Biocidal Products Regulation (BPR) (EU) No528/2012 concerning the making available on the market and use of biocidal products,
- Cosmetics Regulation (EC) No1223/2009.

Overall assessment:
1. Concordance of dose-response relationships
While no specific citations were found, an examination of the experimental data for selected compounds (e.g. 1-chloro-2,4-dinitrobenzene) reveals general agreement among the dose-response relationships both within and between intermediate endpoints (see Annex 1[1]). With exceptions, there is agreement between sensitisers initiated by covalent binding to proteins and non-sensitisers tested in mice, guinea-pigs, and humans; this is especially the case for extreme and strong sensitisers but lesser so for weak and non-sensitisers. One problem is that earlier results, especially with the guinea-pig, were not dose response experiments. Chemical reactivity data show very good concordance of dose-response relationships regardless of the method. In general, available data from in vitro assays are fragmentary and often qualitative (i.e., yes/no).
2. Temporal concordance among the key events and adverse effect;
There is good agreement between the sequences of biochemical and physiological events leading to skin sensitisation (see[2];[3];[4];[5];[6];[7]).
3. Strength, consistency, and specificity of association of adverse effect and initiating event
There is excellent strength, as well as good consistency and high specificity, of the association between in vivo skin sensitisation and in chemico protein binding. This is especially true for reactions that have thiol as the preferred molecular target. Based on linear regression analyses, there is excellent interlaboratory/protocol correlations within and between nucleophile depletion and adduct formation methods[8].
4. Biological plausibility, coherence, and consistency of the experimental evidence
The in chemico, in vitro, and in vivo experimental evidence is logical and consistent with the mechanistic plausibility proposed by covalent reactions based on the protein binding theory ([2];[3];[7]). In selected cases, (e.g. 1-chloro-2,4-dinitrobenzene) where the same compound has been examined in a variety of assays (see Annex 1[1]), the coherence and consistency of the experimental data is excellent.
5. Uncertainties, inconsistencies and data gaps.
Uncertainties include the structural and physicochemical cut-offs between theoretical and measured reactivity[8], the significance of the preferred amino acid target (e.g., cysteine versus lysine)[9], the significance of Th1 or type 1 (IFN-γ) versus Th2 or type 2 (IL-2, IL-4, IL-13) cytokine secretion profiles[10], and sensitisation measurements in different in vivo models.
Inconsistencies within the reported data are seen. There are differences between in vitro responses for highly similar chemicals (see[11];[12]). There are differences within and between in vivo test results for highly similar chemicals (see Annex C[13]). Highly hydrophobic chemicals, which are in vivo sensitisers, are not active in aquatic-based in chemico or in vitro assays. The specific nature of the relationship between irritation and sensitisation has yet to be elucidated.
Data gaps: Based on the more than 50 chemical reactions associated with covalent binding to thiol or primary amine moieties[9] in vitro data for keratinocytes, dendritic cells, and T-cell assays, as well as in vivo sensitisation data, is incomplete in that it does not cover the chemical spaces associated with many of these chemical reactions; in chemico data is also incomplete, especially for reactions that favour amino acid targets other than cysteine.

Domain of applicability:
The molecular initating event of the present AOP is the hapten-protein binding. While covalent reactions with thiol groups and to lesser extent amino groups, are clearly supported by the proposed AOP, reactions targeting other nucleophiles may or may not be supported by the proposed AOP. Limited data on chemical reactivity shows that two competing reactions are possible, the faster reaction dominates. However, this has yet to be proven in vitro or in vivo.

Essentiality of the key events:
Since the 1930’s, there has been growing evidence that the main potency-determining step in skin sensitisation of industrial organic compounds is the formation of a stable hapten-protein conjugate (see[2];[3];[37]). Consequently, the molecular initiating event leading to skin sensitisation is postulated in this AOP to be covalent binding of electrophilic chemical species with selected nucleophilic molecular sites of action in skin proteins ([2];[3]). Protein binding reactions are a means of identifying different chemical structures associated with skin sensitisation, which may or may not lead to different expressions in other key events along the AOP.
Support for Essentiality of KEs | Defining Question | High (Strong) | Moderate | Low (Weak)
Are downstream KEs and/or the AO prevented if an upstream KE is blocked? | Direct evidence from experimental studies illustrating essentiality for at least one of the important KEs. | Indirect evidence that sufficient modification of an expected modulating factor attenuates or augments a KE. | No or contradictory experimental evidence of the essentiality of any of the KEs.
KE1: Keratinocytes activation | Strong | When production of IL-1β and IL-18 from keratinocytes was inhibited, it resulted in impaired DC migration[29];[30];[19].
KE2: Dendritic cells activation | Strong | A study performed in mice showed than when both Langerhans cells and Langerin+ dermal dendritic cells are depleted using DTR KI- mice (in which diphtheria toxin receptor is inserted into the Langerin locus) and subsequently administration of diphtheria toxin (allowing Langerin+ cells to be ablated), the contact hypersensitivity response is abrogated. In contrast, in the bacterial artificial chromosome (BAC)-transgenic mice (in which the diphtheria toxin subunit A (DTA) is cloned into the human Langerin locus, resulting in mice devoid of Langerhans cells) that lack only epidermal Langerhans cells but have normal number of dendritic cells, the contact hypersensitivity is unaffected[38]. Kim et al (2013) showed that exposition of murine dendritic cells to bisabolangelone (inhibitor of dendritic cell functions) attenuated the production of pro-inflammatory cytokines including IL-12, IL-1β, and TNF-alpha, migration to macrophage inflammatory protein-3 beta, and all-T cell activating ability of dendritic cells[39].
KE3: T-cells, activation and proliferation: | Strong | The use of ACY-1215, an histone deacetylase, prevented the development of contact hypersensitivity in mice in vivo by modulating CD8 T-cell activation and functions[40]. Another study showed that trichomide A exerts immunosuppressive activity against activated T lymphocytes and in an in vivo experiment they demonstrated that trichlomide A significantly ameliorate picryl chloride (PCI)-induced contact hypersensitivity in mice[41].

Weight of evidence:
Support for Biological Plausibility of KERs | Defining Question | High (Strong) | Moderate | Low (Weak)
Is there a mechanistic relationship between KEup and KEdown consistent with established biological knowledge? | Extensive understanding of the KER based on previous documentation and broad acceptance. | KER is plausible based on analogy to,accepted biological relationships, but scientific understanding is incomplete. | Empirical support for association between KEs, but the structural or functional relationship between them is not understood.
MIE => KE1: | Strong | It is well accepted and experimentally proved that upon hapten application, keratinocytes are activated and produce various chemical mediators (e.g. TNFa, IL-1β, and prostaglandin E2) [14];[15].
MIE => KE2: | Strong | It is accepted and experimentally proved that during skin sensitisation process,immature epidermal and dermal dendritic cells recognize and internalize the hapten-protein complex formed during covalent binding and subsequently mature and migrate to the local lymph nodes. [16];[17];[18].
KE1 => KE2: | Moderate | Keratinocyte response activates multiple events, including the release of pro-inflammatory cytokines (e.g. IL-18) and the induction of cyto-protective cellular pathways. Under the influence of fibroblast- blood endothelial- and lymph endothelial-chemokines (e.g. CCL19, CCL21) and epidermal cytokines (e.g. IL-1α, IL-1β, IL-18, tumour necrosis factor alpha (TNFα)) maturing dendritic cells migrate from the epidermis to the dermis of the skin and then to the proximal lymph nodes. [19];[20].
KE2 => KE3: | Strong | It is well accepted and experimentally proved that in the local lymph node, maturedendritic cells present the hapten-protein complex to T-cells via a majorhistocompatibility complex molecule (MHC)[20];[19]. T-cells are typically affected by protein-hapten complexes presented by dendritic cells on MHC molecules. The T-cell will be then activated to form a memory T-cell, which subsequently proliferates[4].
KE3 => AO: | Strong | It is well known, recognised and experimentally proved that skin sensitisation is a T-cell mediated immune response. [4]
MIE => AO: | Strong | Haptenation is widely accepted as molecular initiating event for skin sensitisation. In the form of a modified protein [21], the haptenation provides a source of antigen recognised by the immune system as non-self[22];[23];[24].
Empirical Support for KERs | Defining Question | High (Strong) | Moderate | Low (Weak)
Does empirical evidence support that a change in KEup leads to an appropriate change in KEdown? Does KEup occur at lower doses, earlier time points, and higher in incidence than KEdown ? Inconsistencies? | Multiple studies showing dependent change in both events following exposure to a wide range of specific stressors. No or few critical data gaps or conflicting data. | Demonstrated dependent change in both events following exposure to a small number of stressors. Some inconsistencies with expected pattern that can be explained by various factors. | Limited or no studies reporting dependent change in both events following exposure to a specific stressor; and/or significant inconsistencies in empirical support across taxa and species
MIE => KE1: | Strong | Using a series of thiol-reactive cages fluorescent haptens (i.e. bromobimanes) deployed in combination with two photon fluorescence microscopy, immunohistochemistry, and proteomics, Simonson et al. (2011) identified the possible hapten targets in proteins in human skin. Key target found were the basal keratinocytes and the keratins K5 and K14[25]. In a review about murine contact sensitivity, Honda et al.[14] reported that haptens can activate keratinocytes in an NLR-dependent manner. Among the NLR family, NLRP3 controls the production of proinflammatory cytokines through activation of caspase-1. Without NLRP3 or its adaptor protein ASC[26];[27];[28], the production of IL-1β and IL-18 from keratinocytes was inhibited[29];[30];[19].
MIE => KE2: | Strong | Using an flow-cytometric assay, the influence of contact sensitisers on endocytic mechanisms in murine Langerhans cells was measured. Epidermal cell suspensions were labelled with a monoclonal antibody directed to MHC class II molecules and pH-sensitive fluorochrome-coupled second step reagents. Study reported that stimulation with well-known sensitising compounds resulted in a partial conservation of the fluorescence intensity due to the internalisation of the labelled complexes into less acidic compartments. For untreated Langerhans cells or in the presence of irritants a significant quenching of fluorescence intensity due to the internalization of the MHC-antibody complexes into acidic compartments was noticed[31]. In the h-CLAT assay measuring the expression of CD86 and CD54 protein markers on the surface of the human monocytic leukemia cell line THP-1, the cell exposure to known non sensitisers does not increase cell biomarker expression. On the contrary, exposure to well-known sensitisers leads to an increase of the CD86 and CD54 expression[32];[33].
KE1 => KE2: | Moderate | Matjeka et al. (2012) exposed HaCaT cell line used as a model of human keratinocytes to skin sensitisers for one hour and then, after washed off, cocultured them with dendritic cells. Data showed that exposure of dendritic cells to chemically treated HaCaT cells led to the activation of dendritic cells measured by CD83 and CD86 upregulation[34].
KE2 => KE3: | Strong | A recent study showed in mice model that dendritic cells coordinate the interactions that are necessary to initiate polyclonal regulatory T cells proliferation[35].
KE3 => AO: | Strong | Using dinitrofluorobenzene and mice models, it was shown that cutaneous contact with reactive antigen induces KC/CXC chemokine ligand 1 production and neutrophil infiltration in an antigen, dose-dependent manner. The intensity of neutrophil infiltration into cutaneous antigen challenge sites, in turn, controls the number of antigen-primed T cells recruited into the site and the magnitude of immune response elicited[36].

Quantitative considerations:
The final aspect of the OECD approach to using the AOP concept is an assessment of the quantitative understanding of an AOP. This includes the evaluation of the experimental data and models used to quantify the molecular initiating event and other key events. It also includes transparent determination of thresholds and response-to-response relationships used to scale in chemico and in vitro effects to in vivo outcomes. For skin sensitisation, a major hurdle is moving from a qualitative AOP to a quantitative AOP. While the assessment of the experimental evidence, empirical data and confidence in the AOP expressed by the Weight-of-Evidence clearly supports the qualitative AOP as a means to identify and characterize the potential for a chemical to be a sensitiser, these same assessments clearly reveal the current lack of ability to consistently predict relative potency. One aspect to be resolved is that of the in vivo data with which to scale the response-to-response ratios. Because the Local Lymph Node Assay (LLNA) can directly quantify the adverse outcome[42], public databases have recently been made available ([43];[44]). LLNA results are often compared with results from alternative methods (e.g.[33]). Such one-to-one comparisons may not be the best approach. As noted by Basketter et al.[42], the LLNA is not without limitations, including variability between EC3 values or any other value (i.e. ECx) within mechanistic classes with equal or near equal chemical reactivity. The specific nature of the in vivo relationship between irritation and sensitisation has yet to be elucidated.

Potential applications:
This AOP study[45] describing mechanistic knowledge has supported the development of a number of methods for assessing chemical sensitisation hazard potential or potency without the need for animal testing by measuring the impact of chemical sensitisers on the identified key events[46];[47]. This AOP also forms the mechanistic basis for the development of Integrated Approaches to Testing and Assessment (IATA)[48];[49]. Additionally, data-driven approaches for predicting sensitizer potency also have been developed[50];[51];[52].

References:
- ↑ 1.0 1.1 OECD 2012. The Adverse Outcome Pathway for skin sensitisation initiated by covalent binding to proteins. Part 2: use of the AOP to develop chemical categories and integrated assessment and testing approaches. OECD Environment Directorate Joint Meeting of the Chemicals Committee and the Working Party on chemicals, pesticides and biotechnology. ENV/JM/MONO(2012)10/PART2.
- ↑ 2.0 2.1 2.2 2.3 Gerberick F, Aleksic M, Basketter D, Casati S, Karlberg AT, Kern P, Kimber I, Lepoittevin JP, Natsch A, Ovigne JM, Rovida C, Sakaguchi H and Schultz T. 2008. Chemical reactivity measurement and the predictive identification of skin sensitisers. Altern. Lab. Anim.36: 215-242.
- ↑ 3.0 3.1 3.2 3.3 Karlberg A-T, Bergström MA, Börje A, Luthman K and Nilsson JL. 2008. Allergic contact dermatitis- formation, structural requirements, and reactivity of skin sensitizers. Chem. Res. Toxicol. 21: 53-69.
- ↑ 4.0 4.1 4.2 Vocanson M, Hennino A, Rozieres A, Poyet G, Nicolas JF 2009. Effector and regulatory mechanisms in allergic contact dermatitis. Allergy 64: 1699-1714.
- ↑ Aeby P, Ashikaga T, Bessou-Touya S, Schapky A, Geberick F, Kern P, Marrec-Fairley M, Maxwell G, Ovigne JM, Sakaguchi H, Reisinger K, Tailhardat M, Martinozzi-Teisser S and Winkler P. 2010. Identifying and characterizing chemical skin sensitizers without animal testing; Colipa’s research and methods development program. Toxicol. In Vitro 24: 1465-1473.
- ↑ Basketter DA and Kimber I. 2010. Contact hypersensitivity. In: McQueen, C.A. (ed) Comparative Toxicology Vol. 5, 2nd Ed. Elsevier, Kidlington, UK, pp. 397-411.
- ↑ 7.0 7.1 Adler S, Basketter D, Creton S, Pelkonen O, van Benthem J, Zuang V, Andersen KE, Angers-Loustau A, Aptula A, Bal-Price A, Benfenati E, Bernauer U, Bessems J, Bois FY, Boobis A, Brandon E, Bremer S, Broschard T, Casati S, Coecke S, Corvi R, Cronin M, Daston G, Dekant W, Felter S, Grignard E, Gundert-Remy U, Heinonen T, Kimber I, Kleinjans J, Komulainen H, Kreiling R, Kreysa J, Leite SB, Loizou G, Maxwell G, Mazzatorta P, Munn S, Pfuhler S, Phrakonkham P, Piersma A, Poth A, Prieto P, Repetto G, Rogiers V, Schoeters G, Schwarz M, Serafimova R, Tähti H, Testai E, van Delft J, van Loveren H, Vinken M, Worth A, Zaldivar JM. Alternative (non-animal) methods for cosmetics testing: current status and future prospects-2010.2011. Arch Toxicol.85(5):367-485.
- ↑ 8.0 8.1 Schwöbel JAH, Koleva YK, Bajot F, Enoch SJ, Hewitt M, Madden JC, Roberts DW, Schultz TW and Cronin MTD. 2011. Measurement and estimation of electrophilic reactivity for predictive toxicology. Chem. Rev. 111: 2562-2596.
- ↑ 9.0 9.1 OECD 2011. Report of the Expert Consultation on Scientific and Regulatory Evaluation of Organic Chemistry-based Structural Alerts for the Identification of Protein-binding Chemicals. OECD Environment, Health and Safety Publications Series on Testing and Assessment No. 139. ENV/JM/MONO(2011)9.
- ↑ Hopkins JE, Naisbitt DJ, Kitteringham NR, Dearman RJ, Kimber I, Park BK. 2005. Selective haptenation of cellular or extracellular proteins by chemical allergens: Association with cytokine polarization. Chem. Res. Toxicol. 18: 375-381.
- ↑ Natsch A and Emter R. 2008. Skin sensitizers induce antioxidant response element dependent genes: Application to the in vitro testing of the sensitisation potential of chemicals. Toxicol. Sci. 102: 110-119.
- ↑ McKim JM Jr, Keller DJ III, Gorski JR. 2010. A new in vitro method for identifying chemical sensitizers combining peptide binding with ARE/EpRE-mediated gene expression in human skin cells. Cutan. Ocul. Toxicol. 29: 171-192.
- ↑ European Centre for Ecotoxicological and Toxicological Chemicals. 2010. High information content technologies in support of read-across in chemical risk assessment. Technical report No109. p87.
- ↑ 14.0 14.1 Honda T, Egawa G, Grabbe S, Kabashima K. 2013. Update of immune events in the murine contact hypersensitivity model: toward the understanding of allergic contact dermatitis. J. Invest. Dermatol. 133: 303-315.
- ↑ Erkes DA, Selvan RS. 2014. Hapten-induced contact hypersensitivity, autoimmune reactions, and tumour regression: plausibility of mediating antitumor immunity. J. Immunol. Res. Article ID 175265
- ↑ Ryan CA, Gerberick GF, Gildea LA, Hulette BC, Bettis CJ, Cumberbatch M, Dearman RJ, Kimber I. 2005. Interactions of contact allergens with dendritic cells: opportunities and challenges for the development of novel approaches to hazard assessment. Toxicol. Sci. 88: 4-11.
- ↑ Ryan CA, Kimber I, Basketter DA, Pallardy M, Gildea LA, Gerberick GF. 2007. Dendritic cells and skin sensitisation. Biological roles and uses in hazard identification. Toxicol. Appl. Pharmacol. 221: 384-394.
- ↑ Kimber I, Basketter DA, Gerberick GF, Ryan CA, Dearman RJ. 2011. Chemical allergy: Translating biology into hazard characterization. Toxicol. Sci. 120(S1): S238-S268
- ↑ 19.0 19.1 19.2 19.3 Antonopoulos C, Cumberbatch M, Mee JB, Dearman RJ, Wei XQ, Liew FY, Kimber I, Groves RW. 2008. IL-18 is a key proximal mediator of contact hypersensitivity and allergen induced Langerhans cell migration in murine epidermis. J. Leukoc. Biol. 83: 361-367.
- ↑ 20.0 20.1 Ouwehand K, Santegoets SJAM, Bruynzeel DP, Scheper RJ, de Gruijl TD, Gibbs S. 2008. CXCL12 is essential for migration of activated Langerhans cells for epidermis to dermis. Eur. J. Immunol. 38: 3050-3059
- ↑ Lepoittevin JP, Basketter DA, Goossens A, et al. 2011. Allergic contact dermatitis: the molecular basis. Berlin, Germany: Springer.
- ↑ Martin S, Weltzien HU. 1994. T cell recognition of haptens, a molecular view. Int. Arch. Allergy Immunol. 104: 10-16.
- ↑ Weltzien HU, Moulon C, Martin S, et al. 1996. T cell immune responses to haptens. Structural models for allergic and autoimmune reactions. Toxicology 107: 141-151.
- ↑ MacKay C, Davies M, Summerfield V, Maxwell G. 2013. From pathways to people: applying the adverse outcome pathway (AOP) for skin sensitization to risk assessment. ALTEX 30 (4/13):473-486
- ↑ Simonsson C, Andersson SI, Stenfeldt AL, Bergstrom J, Bauer B, Jonsson CA, Ericson MB, Broo KS. 2011. Caged fluorescent haptens reveal the generation of cryptic epitopes in allergic contact dermatitis. J.Invest. Immunol. 131: 1486-1493.
- ↑ Sutterwala FS, Ogura Y, Szczepanik M, et al. 2006. Critical role for NALP3/CIAS1/Cryopyrin in innate and adaptive immunity through its regulation of caspase-1. Immunity 24:317-327.
- ↑ Watanabe H, Gaide O, Petrilli V, et al. 2007. Activation of the IL-1beta-processing inflammasone is involved in contact hypersensitivity. J.Invest. Dermatol. 127:1956-1963.
- ↑ Watanabe H, Gehrke S, Contassot E, et al. 2008. Danger signalling through the inflammasone acts as a master switch between tolerance and sensitization. J. Immunol. 180:5826-5832.
- ↑ 29.0 29.1 Antonopoulos C, Cumberbatch M, Dearman RJ, Daniel RJ, Kimber I, Groves RW. 2001. Functional caspase-1 is required for Langerhans cell migration and optimal contact sensitization in mice. J. Immunol. 166: 3672-3677.
- ↑ 30.0 30.1 Nakae S, Komiyama Y, Narumi S, Sudo K, Horai R, Tagawa Y, Matsushima K, Asano M, Iwakura Y. 2003. IL-1-induced tumor necrosis factor- elicits inflammatory cell infiltration in the skin by inducing IFN-γ-inducible protein 10 in the elicitation phase of the contact hypersensitivity response. Int. Immunol. 15(2): 251-260.
- ↑ Lempertz U, Kühn U, Knop J and Becker D. 1996. An approach to predictive testing of contact sensitizers in vitro by monitoring their influence on endocytic mechanisms. Internat. Arch. Allergy Immunol. 111: 64-70.
- ↑ Sakaguchi H, Ashikaga T, Miyazawa M, Kosaka N, Ito Y, Yoneyama K, Sono S, Itagaki H, Toyoda H, Suzuki H. 2009. The relationship between CD86/CD54 expression and THP-1 cell viability in an in vitro skin sensitisation test-human cell line activation test (h-CLAT). Cell Biol. Toxicol. 25: 109-126.
- ↑ 33.0 33.1 Ashikaga T, Sakaguchi H, Sono S, Kosaka N, Ishikawa M, Nukada Y, Miyazawa M, Ito Y, Nishiyama N, Itagaki H. 2010. A comparative evaluation of in vitro skin sensitisation tests: the human cell-line activation test (h-CLAT) versus the local lymph node assay (LLNA). Altern. Lab. Anim. 38:275-84.
- ↑ Matjeka T, Summerfield V, Noursadeghi M, Chain BM. 2012. Chemical toxicity to keratinocytes triggers dendritic cell activation via an IL-1 path. J. Allergy Clin. Immunol. Letters to the editor:247-205.
- ↑ Zou T, Caton AJ, Koretzky GA, Kambayashi T. 2010. Dendritic cells induce regulatory T cell proliferation through antigen-dependent and –independent interactions. J. Immunol. 185:2790-2799.
- ↑ Engeman T, Gorbachev AV, Kish DD, Fairchild RL. 2004. The intensity of neutrophil infiltration controls the number of antigen-primed CD8 T cells recruited into cutaneous antigen challenge sites. J. Leukocyte Biol. 76:941-949.
- ↑ Roberts DW, Aptula AO, Patlewicz G, Pease C. 2008. Chemical reactivity indices and mechanism-based read-across for non-animal based assessment of skin sensitisation potential. J. Appl. Toxicol. 28: 443-454.
- ↑ Christensen AD, Haase C. 2011. Immunological mechanisms of contact hypersensitivity in mice. APMIS 120: 1-27.
- ↑ Kim HS, Lee YJ, Lee HK, Kim JS, Park Y, Kang JS, Hwang BY, Hong JT, Kim Y, Han SB. 2013. Bisabolangelone inhibits dendritic cells functions by blocking MAPK and NF-ƙB signaling. Food Chem. Tox 59: 26-33.
- ↑ Tsuji G, Okiyama N, Villaroel VA, Katz S. 2015. Histone deacetylase 6 inhibition impairs effector CD8 T-cell functions during skin inflammation. J. Allergy Clin. Immunol. 135(5): 1228-1239.
- ↑ Wang X, Zhang A, Gao J, Chen W, Wang S, Wu X, Shen Y, Ke Y, Hua Z, Tan R, Sun Y, Xu Q. 2014. Trichomide A, a natural cyclodepsipeptide, exerts immunosuppressive activity against activated T lymphocytes by upregulating SHP2 activation to overcome contact dermatitis. J. Invest. Dermatol. 134: 2737-2746.
- ↑ 42.0 42.1 Basketter DA, McFadden JF, Gerberick F, Cochshott A, Kimber I. 2009. Nothing is perfect, not even the local lymph node assay: a commentary and the implications for REACH. Contact Dermatitis 60: 65-69.
- ↑ Gerberick GF, Ryan, CA, Kern, PS, Schlatter H, Dearman RJ, Kimber I, Patlewicz GY, Basketter DA. 2005. Compilation of historical lymph node data for evaluation of skin sensitisation alternative methods. Dermatitis 16: 157-202.
- ↑ Kern PS, Gerberick GF, Ryan CA, Kimber I, Aptula A, Basketter BA. 2010. Local lymph node data for the evaluation of skin sensitisation alternatives: A second compilation. Dermatitis 21: 8-32.
- ↑ MacKay C, Davies M, Summerfield V, Maxwell G. (2013). From pathways to people: applying the adverse outcome pathway (AOP) for skin sensitization to risk assessment. ALTEX.30(4):473-86.
- ↑ Adler S, Basketter D, Creton S, et al. 2011. Alternative (non-animal) methods for cosmetics testing: current status and future prospects – 2010. Arch. Toxicol. 85, 367-485.
- ↑ Maxwell G, Aeby P, Ashikaga T, et al. 2011. Skin sensitisation: the Colipa strategy for developing and evaluating non-animal test methods for risk assessment. Altex 28, 50–55.
- ↑ Tollefsen KE, Scholz S, Cronin MT, Edwards SW, de Knecht J, Crofton K, Garcia-Reyero N, Hartung T, Worth A, Patlewicz G. 2014. Applying Adverse Outcome Pathways (AOPs) to support Integrated Approaches to Testing and Assessment (IATA). Regul. Toxicol. Pharmacol. 70(3):629-40.
- ↑ Bauch C, Kolle S N, Ramirez T, et al. 2012. Putting the parts together: combining in vitro methods to test for skin sensitizing potentials. Regul. Toxicol. Pharmacol. 63, 489-504.
- ↑ Jaworska J, Harol A, Kern PS, et al. 2011. Integrating non-animal test information into an adaptive testing strategy – skin sensitization proof of concept case. ALTEX 28, 211-225.
- ↑ Jaworska J, Dancik Y, Kern P, Gerberick F, Natsch A. 2013. Bayesian integrated testing strategy to assess skin sensitization potency: from theory to practice. J. Appl. Toxicol. 33(11):1353-64.
- ↑ Maxwell G, MacKay C, Cubberley R, Davies M, Gellatly N, Glavin S, Gouin T, Jacquoilleot S, Moore C, Pendlington R, Saib O, Sheffield D, Stark R, Summerfield V. 2014. Applying the skin sensitisation adverse outcome pathway (AOP) to quantitative risk assessment. Toxicol. In Vitro. 28(1):8-12.